MNXR106537: N2-(D-1-carboxylethyl)-L-lysine:NADP+ oxidoreductase (L-lysine-forming)

Reaction: L-lysine + H(+) + pyruvate + NADPH = D-lysopine + NADP(+) + H2O
Mass and charge balanced.
Compounds:
- L-lysine (MNXM1364268; chebi:32551), C6H15N2O2, charge 1, SMILES [NH3+]CCCC[C@H]([NH3+])C(=O)[O-]
- H(+) (MNXM1; mnx:PROTON), H, charge 1, SMILES [H+]
- pyruvate (MNXM23; chebi:15361), C3H3O3, charge -1, SMILES CC(=O)C(=O)[O-]
- NADPH (MNXM738702; chebi:57783), C21H26N7O17P3, charge -4, SMILES NC(=O)C1=CN([C@@H]2O[C@H](COP(=O)([O-])OP(=O)([O-])OC[C@H]3O[C@@H](N4C=NC5=C4N=CN=C5N)[C@H](OP(=O)([O-])[O-])[C@@H]3O)[C@@H](O)[C@H]2O)C=CC1
- D-lysopine (MNXM3966; chebi:58058), C9H18N2O4, charge 0, SMILES C[C@@H]([NH2+][C@@H](CCCC[NH3+])C(=O)[O-])C(=O)[O-]
- NADP(+) (MNXM5; chebi:58349), C21H25N7O17P3, charge -3, SMILES NC(=O)C1=CC=C[N+]([C@@H]2O[C@H](COP(=O)([O-])OP(=O)([O-])OC[C@H]3O[C@@H](N4C=NC5=C4N=CN=C5N)[C@H](OP(=O)([O-])[O-])[C@@H]3O)[C@@H](O)[C@H]2O)=C1
- H2O (WATER; mnx:WATER), H2O, charge 0, SMILES [H]O[H]
EC numbers: 1.5.1.16 (D-lysopine dehydrogenase)

The same reaction in each source database:
- KEGG R00452 (N2-(D-1-carboxylethyl)-L-lysine:NADP+ oxidoreductase (L-lysine-forming)): D-Lysopine + NADP+ + H2O <=> L-Lysine + Pyruvate + NADPH + H+
- MetaCyc D-LYSOPINE-DEHYDROGENASE-RXN: D-lysopine + H2O + NADP+ <= L-lysine + pyruvate + NADPH + H+
- Rhea 17625: D-lysopine + NADP(+) + H2O = L-lysine + pyruvate + NADPH + H(+)
- ModelSEED rxn00314 (N2-(D-1-carboxylethyl)-L-lysine:NADP+ oxidoreductase (L-lysine-forming); (L-lysine-forming); 2-N-(D-1-carboxyethyl)-L-lysine:NADP+ oxidoreductase (L-lysine-forming); D(+)-lysopine dehydrogenase; D-lysopine dehydrogenase; D-lysopine synthase; N2-(D-1-carboxyethyl)-L-lysine:NADP+ oxidoreductase (L-lysine-forming); N2-(D-1-carboxylethyl)-L-lysine:NADP+ oxidoreductase; R00452; lysopine dehydrogenase): H2O + NADP + Lysopine = NADPH + Pyruvate + L-Lysine + H+
